Decreased, Androgen and Progestin leads to Decreased, Maturation Inducing Steroid Surge by Granulosa cells
Key event relationship 2630, AOP-Wiki
Upstream event: Decreased, Androgen and Progestin
Downstream event: Decreased, Maturation Inducing Steroid Surge by Granulosa cells

Part of:
- Estrogen Receptor Alpha Agonism leads to Impaired Reproduction (AOP 445)